Pathway figure: Stimulator of interferon genes (STING)‐mediated cytosolic DNA sensing pathway
Paper: The emerging roles of the STING adaptor protein in immunity and diseases. Xing Liu, et al. Immunology. 2016 Mar;147(3):285-291. PMC4754612, F1
Candidate Homo sapiens genes, from OCR of the figure and alias matching: CGAS, DDX41, DNASE2, TBK1, IRF3, AMFR

Caption: Stimulator of interferon genes (STING)‐mediated cytosolic DNA sensing pathway. Upon sensing cytosolic DNA or recognizing cyclic dinucleotides, STING is triggered to dimerize and translocate from the endoplasmic reticulum (ER), through the Golgi apparatus, to perinuclear microsomal compartments. Simultaneously, autocrine motility factor receptor (AMFR) catalyses K27‐linked poly‐ubiquitination of STING. TANK‐binding kinase 1 (TBK1) selectively binds to K27‐linked poly‐ubiquitin chains on STING, so congregating at perinuclear microsomes in a STING‐dependent manner. The DNA‐induced assembly of the STING–TBK1 complex is required for the activation of TBK1 and the subsequent phosphorylation and nuclear translocation of the transcriptional factor interferon regulatory factor 3 (IRF3), ultimately leading to expression of type I interferons.
